Curated chemical-gene interactions, Comparative Toxicogenomics Database
Organism: Bos taurus

Effects on cell and tissue processes:
- [Cadmium results in increased dermatan sulfate biosynthetic process] which results in increased secretion of the compound, in Aorta, Endothelial Cells, Cells, Cultured (PMID 37532579)

Compound: Dermatan Sulfate (MeSH D003871)
